Causal activity model. Organism: Saccharomyces cerevisiae S288C.

1. activity of SIT4 [PMID 12820961]
   is causally upstream of or within regulation of TORC1 signaling [PMID 12820961]
Other statements:
- SIT4
- molecular_function
- regulation of TORC1 signaling

Gene products: SIT4

Model: enabled by SIT4 Scer